MNXR120257: aureobasidin A synthetase

Reaction: S-adenosyl-L-homocysteine (MNXM1102167) + diphosphate (MNXM11) + an R-2-hydroxy-3-methylpentanoyl-methylvalyl-[acp] (MNXM148498) + 2 H(+) (MNXM1) + AMP (MNXM728294) = S-adenosyl-L-methionine (MNXM1363767) + an R-2-hydroxy-3-methylpentanoyl-[acp] (MNXM148497) + L-valine (MNXM199) + ATP (MNXM3)
Mass and charge balanced.
Compounds:
- S-adenosyl-L-homocysteine (MNXM1102167; chebi:57856), C14H20N6O5S, charge 0, SMILES NC1=NC=NC2=C1N=CN2[C@@H]1O[C@H](CSCC[C@H]([NH3+])C(=O)[O-])[C@@H](O)[C@H]1O
- diphosphate (MNXM11; chebi:33019), HO7P2, charge -3, SMILES [H]OP(=O)([O-])OP(=O)([O-])[O-]
- an R-2-hydroxy-3-methylpentanoyl-methylvalyl-[acp] (MNXM148498; metacycM:CPD-17917), C26H46N4O11PS*2, charge -1, SMILES [*]N[C@@H](COP(=O)([O-])OCC(C)(C)[C@@H](O)C(=O)NCCC(=O)NCCSC(=O)[C@H](C(C)C)N(C)C(=O)[C@H](O)C(C)CC)C([*])=O
- H(+) (MNXM1; mnx:PROTON), H, charge 1, SMILES [H+]
- AMP (MNXM728294; chebi:456215), C10H12N5O7P, charge -2, SMILES NC1=NC=NC2=C1N=CN2[C@@H]1O[C@H](COP(=O)([O-])[O-])[C@@H](O)[C@H]1O
- S-adenosyl-L-methionine (MNXM1363767; chebi:59789), C15H23N6O5S, charge 1, SMILES C[S+](CC[C@H]([NH3+])C(=O)[O-])C[C@H]1O[C@@H](N2C=NC3=C2N=CN=C3N)[C@H](O)[C@@H]1O
- an R-2-hydroxy-3-methylpentanoyl-[acp] (MNXM148497; metacycM:CPD-17916), C20H35N3O10PS*2, charge -1, SMILES [*]N[C@@H](COP(=O)([O-])OCC(C)(C)[C@@H](O)C(=O)NCCC(=O)NCCSC(=O)[C@H](O)C(C)CC)C([*])=O
- L-valine (MNXM199; chebi:57762), C5H11NO2, charge 0, SMILES CC(C)[C@H]([NH3+])C(=O)[O-]
- ATP (MNXM3; chebi:30616), C10H12N5O13P3, charge -4, SMILES NC1=NC=NC2=C1N=CN2[C@@H]1O[C@H](COP(=O)([O-])OP(=O)([O-])OP(=O)([O-])[O-])[C@@H](O)[C@H]1O
EC numbers: 6.3.2

The same reaction in each source database:
- MetaCyc RXN-16638 (aureobasidin A synthetase): S-adenosyl-L-methionine + an R-2-hydroxy-3-methylpentanoyl-[acp] + ATP + L-valine => an R-2-hydroxy-3-methylpentanoyl-methylvalyl-[acp] + AMP + diphosphate + 2 H+ + S-adenosyl-L-homocysteine
- ModelSEED rxn47663 (aureobasidin A synthetase): ATP + S-Adenosyl-L-methionine + L-Valine + CPD-17916 = PPi + AMP + S-Adenosyl-homocysteine + 3 H+ + CPD-17917
